MNXR181424: alcohol dehydrogenase [NAD(P)+]

Reaction: NADH + H(+) + (11R)-dihydroartemisinic aldehyde = (2-cis,6-cis)-farnesol + NAD(+)
Mass and charge balanced.
EC numbers: 1.1.1.71 (alcohol dehydrogenase [NAD(P)(+)])

The same reaction in each source database:
- ModelSEED rxn36091 (alcohol dehydrogenase [NAD(P)+]; ALCOHOL-DEHYDROGENASE-NADP+-RXN.c.metaexp.CPD-7558_CPD-9101_NAD_NADH; alcohol dehydrogenase [NAD(P)]; alcohol:NAD(P)+ oxidoreductase; aldehyde reductase (NADPH/NADH); retinal reductase): NAD + (2Z,6Z)-3,7,11-trimethyldodeca-2,6,10-trien-1-ol = NADH + H+ + (11R)-dihydroartemisinic aldehyde
